Arginine and Proline Metabolism in Homo sapiens
Subsystem of Swainston2016 - Reconstruction of human metabolic network (Recon 2.2) (BioModels MODEL1603150001), a genome-scale metabolic model of Homo sapiens. It holds 39 reactions and 31 genes.

- H+ + S-adenosyl-L-methionine => CO2 + S-adenosylmethioninaminium in the cytoplasm. adenosylmethionine decarboxylase (EC 4.1.1.50), encoded by AMD1 [HGNC:457]. PMID 2460457.
- H+ + L-argininium(1+) => CO2 + agmatinium(2+) in the mitochondrion. arginine decarboxylase (m) (EC 4.1.1.19), encoded by AZIN2 [HGNC:29957]. PMID 14752610.
- H2O + agmatinium(2+) => 1,4-butanediammonium + Urea in the mitochondrion. agmatinase (m) (EC 3.5.3.11), encoded by AGMAT [HGNC:18407]. PMID 11804860, 11914032, 15028567, 15465778.
- dioxygen + H2O + D-argininium(1+) => hydrogen peroxide + ammonium + 5-guanidino-2-oxopentanoic acid in the peroxisome. D-arginine oxidase, perixosomal (EC 1.4.3.3), encoded by DAO [HGNC:2671]. PMID 8103425, 9153402.
- dioxygen + H2O + D-ornithinium(1+) => hydrogen peroxide + ammonium + 5-amino-2-oxopentanoic acid in the peroxisome. D-ornithine oxidase, perixosomal (EC 1.4.3.3), encoded by DAO [HGNC:2671]. PMID 8103425, 9153402.
- dioxygen + D-proline => H+ + hydrogen peroxide + 1-pyrroline-2-carboxylate in the peroxisome. D-proline oxidase, perixosomal (EC 1.4.3.3), encoded by DAO [HGNC:2671]. PMID 16141519. MM. rat brain activity, presumed to be in mammalians
- L-glutamic 5-semialdehyde => H+ + H2O + 1-pyrroline-5-carboxylate in the mitochondrion. L-glutamate 5-semialdehyde dehydratase, reversible, mitochondrial, no gene assigned. spontaneous reaction NCD
- 2 H+ + NADPH(4-) + 1-pyrroline-5-carboxylate => NADP(3-) + L-proline in the mitochondrion. pyrroline-5-carboxylate reductase (m) (EC 1.5.1.2), encoded by PYCR1 [HGNC:9721].
- NADP(3-) + trans-4-hydroxy-L-proline => 2 H+ + NADPH(4-) + (3R,5S)-1-pyrroline-3-hydroxy-5-carboxylic acid in the mitochondrion. trans-4-Hydroxy-L-proline:NADP+ 5-oxidoreductase Arginine and proline metabolism EC:1.5.1.2, encoded by PYCR2 [HGNC:30262] or PYCR1 [HGNC:9721]. PMID 12514185, 3768405, 6250440, 675382.
- 2 H2O + NAD(1-) + (3R,5S)-1-pyrroline-3-hydroxy-5-carboxylic acid => H+ + NADH(2-) + erythro-4-hydroxy-L-glutamate(1-) in the mitochondrion. L-1-pyrroline-3-hydroxy-5-carboxylate dehydrogenase (EC 1.5.1.12), encoded by ALDH4A1 [HGNC:406]. PMID 12660328, 15849464, 500817.
- 2 H+ + NADH(2-) + erythro-4-hydroxy-L-glutamate(1-) => H2O + NAD(1-) + L-4-hydroxyglutamic semialdehyde in the mitochondrion. L-4-hydroxyglutamate semialdehyde dehydrogenase, mitochondrial (EC 1.5.1.12), encoded by ALDH4A1 [HGNC:406]. PMID 15849464.
- H2O + NAD(1-) + 4-acetamidobutanal => 2 H+ + NADH(2-) + 4-acetamidobutanoate in the mitochondrion. N4-Acetylaminobutanal:NAD+ oxidoreductase (m) (EC 1.5.1.12), encoded by ALDH2 [HGNC:404] or ALDH4A1 [HGNC:406] or ALDH1B1 [HGNC:407].
- NAD(1-) + trans-4-hydroxy-L-proline <=> 2 H+ + NADH(2-) + (3R,5S)-1-pyrroline-3-hydroxy-5-carboxylic acid in the mitochondrion. trans-4-Hydroxy-L-proline:NAD+ 5-oxidoreductase Arginine and proline metabolism EC:1.5.1.2, encoded by PRODH2 [HGNC:17325]. PMID 12514185, 3768405, 6250440, 675382.
- H+ + H2O + (3R,5S)-1-pyrroline-3-hydroxy-5-carboxylic acid => L-4-hydroxyglutamic semialdehyde in the mitochondrion. L-1-Pyrroline-3-hydroxy-5-carboxylate spontaneous conversion to L-4-Hydroxyglutamate semialdehyde, mitochondrial, no gene assigned. PMID 12660328, 15849464. taken from KEGG map. No enzyme assigned, so assumed this is a non-enzymatic reaction. NCD
- 2 H2O + NADP(3-) + (3R,5S)-1-pyrroline-3-hydroxy-5-carboxylic acid => H+ + NADPH(4-) + erythro-4-hydroxy-L-glutamate(1-) in the mitochondrion. L-1-Pyrroline-3-hydroxy-5-carboxylate:NADP+ oxidoreductase Arginine and proline metabolism EC:1.5.1.12, encoded by ALDH4A1 [HGNC:406]. PMID 1286669, 2211729.
- erythro-4-hydroxy-L-glutamate(1-) + oxaloacetate(2-) => L-aspartate(1-) + 4-hydroxy-2-oxoglutarate(2-) in the mitochondrion. L-erythro-4-Hydroxyglutamate:2-oxoglutarate aminotransferase 2, mitochondrial (EC 2.6.1.21), encoded by GOT2 [HGNC:4433]. PMID 12660328, 15849464. NCD SAB oaa -> asp-L
- 4-hydroxy-2-oxoglutarate(2-) <=> pyruvate + glyoxylate in the mitochondrion. 2-dehydro-3-deoxy-phosphogluconate aldolase, mitochondrial (EC 4.1.2.14), no gene assigned. PMID 12660328, 14193832, 15849464, 9783918. IT rxn is done by 4.1.2.14 and 4.1.3.16 mitochondrial isozyme - NCD
- 2-oxoglutarate(2-) + erythro-4-hydroxy-L-glutamate(1-) => L-glutamate(1-) + 4-hydroxy-2-oxoglutarate(2-) in the mitochondrion. L-erythro-4-Hydroxyglutamate:2-oxoglutarate aminotransferase, mitochondrial (EC 2.6.1.1), encoded by GOT2 [HGNC:4433]. PMID 15849464.
- NAD(1-) + L-proline => 2 H+ + NADH(2-) + 1-pyrroline-5-carboxylate in the mitochondrion. proline oxidase (NAD), mitochondrial (EC 1.5.1.2, 1.5.99.8), no gene assigned. PMID 10192398.
- FAD + L-proline => H+ + FADH2(2-) + 1-pyrroline-5-carboxylate in the mitochondrion. Proline dehydrogenase (m) (EC 1.5.99.8), encoded by PRODH [HGNC:9453]. PMID 10192398.
- phosphate + 5'-S-methyl-5'-thioadenosine => adenine + S-methyl-5-thio-alpha-D-ribose 1-phosphate(2-) in the cytoplasm. 5-methylthioadenosine phosphorylase (EC 2.4.2.28), encoded by MTAP [HGNC:7413]. PMID 16000004, 2543672, 3091600.
- S-methyl-5-thio-alpha-D-ribose 1-phosphate(2-) <=> S-methyl-5-thio-D-ribulose 1-phosphate(2-) in the cytoplasm. 5-methylthioribose-1-phosphate isomerase (EC 5.3.1.23), no gene assigned. PMID 2543672.
- S-methyl-5-thio-D-ribulose 1-phosphate(2-) => H2O + 5-(methylsulfanyl)-2,3-dioxopentyl phosphate(2-) in the cytoplasm. 5-Methylthio-5-deoxy-D-ribulose 1-phosphate dehydratase (EC 4.2.1.109), no gene assigned. PMID 2543672. JLR- Based on reaction given for B. subtilis (Sekowska A and A. Danchin paper(2002) )
- H2O + dioxygen + 5-(methylsulfanyl)-2,3-dioxopentyl phosphate(2-) => 2 H+ + phosphate + formate + 4-methylthio-2-oxobutanoate in the cytoplasm. 2,3-diketo-5-methylthio-1-phosphopentane degradation reaction, no gene assigned. PMID 2543672. JLR- based on B. subtilis and K. pneumoniae reactions (not sure about the h2o and h)
- L-glutamine + 4-methylthio-2-oxobutanoate => 2-oxoglutaramate + L-methionine in the cytoplasm. 2-keto-4-methylthiobutyrate transamination, no gene assigned.
- L-glutamate(1-) + 4-methylthio-2-oxobutanoate => 2-oxoglutarate(2-) + L-methionine in the cytoplasm. 2-keto-4-methylthiobutyrate transamination (EC 2.6.1.5, 2.6.1.57), no gene assigned. PMID 2543672.
- 2-oxoglutarate(2-) + erythro-4-hydroxy-L-glutamate(1-) => L-glutamate(1-) + 4-hydroxy-2-oxoglutarate(2-) in the cytoplasm. L-erythro-4-Hydroxyglutamate:2-oxoglutarate aminotransferase (EC 2.6.1.1), encoded by GOT1 [HGNC:4432]. PMID 13948827. NCD. measured in rat liver and activity is presumed to be in mammalians; substrate erythro-4-hydroxyglutamate is found in humans
- dioxygen + 2-oxoglutarate(2-) + L-proline => CO2 + trans-4-hydroxy-L-proline + succinate(2-) in the endoplasmic reticulum. L-Proline,2-oxoglutarate:oxygen oxidoreductase (4-hydroxylating) (ER) (EC 1.14.11.2), encoded by (P4HA1 [HGNC:8546] and P4HB [HGNC:8548]) or (P4HA2 [HGNC:8547] and P4HB [HGNC:8548]). PMID 12714038, 2543975, 3034602.
- acetyl-CoA(4-) + 1,4-butanediammonium => H+ + coenzyme A(4-) + N-acetylputrescinium in the cytoplasm. Putrescine acetyltransferase (EC 2.3.1.57), encoded by SAT1 [HGNC:10540] or SAT2 [HGNC:23160]. PMID 12803540.
- H2O + dioxygen + N-acetylputrescinium => hydrogen peroxide + ammonium + 4-acetamidobutanal in the cytoplasm. N-acetylputrescine: oxygen oxireductase (deaminating) (EC 1.4.3.4), encoded by MAOA [HGNC:6833] or MAOB [HGNC:6834]. PMID 4156831.
- H2O + NAD(1-) + 4-acetamidobutanal => 2 H+ + NADH(2-) + 4-acetamidobutanoate in the cytoplasm. N4-Acetylaminobutanal:NAD+ oxidoreductase (EC 1.2.1.36), encoded by ALDH1A2 [HGNC:15472] or ALDH1A1 [HGNC:402] or ALDH3A2 [HGNC:403] or ALDH9A1 [HGNC:412] or ALDH7A1 [HGNC:877].
- NAD(1-) + trans-4-hydroxy-L-proline <=> 2 H+ + NADH(2-) + (3R,5S)-1-pyrroline-3-hydroxy-5-carboxylic acid in the cytoplasm. trans-4-Hydroxy-L-proline:NAD+ 5-oxidoreductase Arginine and proline metabolism EC:1.5.1.2, encoded by PRODH2 [HGNC:17325]. PMID 12514185, 3768405, 6250440, 675382.
- NADP(3-) + trans-4-hydroxy-L-proline <=> 2 H+ + NADPH(4-) + (3R,5S)-1-pyrroline-3-hydroxy-5-carboxylic acid in the cytoplasm. trans-4-Hydroxy-L-proline:NADP+ 5-oxidoreductase Arginine and proline metabolism EC:1.5.1.2, encoded by PYCR2 [HGNC:30262] or PYCR1 [HGNC:9721]. PMID 12514185, 3768405, 6250440, 675382.
- dioxygen + H+ + NADPH(4-) + L-argininium(1+) => H2O + NADP(3-) + N(5)-[(Z)-amino(hydroxyimino)methyl]ornithine in the cytoplasm. Nitric Oxide Synthase (intermediate forming) (EC 1.14.13.39), encoded by NOS3 [HGNC:7876]. PMID 7545544, 7558036.
- 2 dioxygen + NADPH(4-) + 2 N(5)-[(Z)-amino(hydroxyimino)methyl]ornithine => 2 H2O + H+ + NADP(3-) + 2 L-citrulline + 2 nitric oxide in the cytoplasm. Nitric Oxide Synthase (NO forming) (EC 1.14.13.39), encoded by NOS3 [HGNC:7876]. PMID 7545544, 7558036.
- 3 dioxygen + 4 N(5)-[(Z)-amino(hydroxyimino)methyl]ornithine <=> 4 L-citrulline + 4 nitric oxide + 4 H+ + 2 H2O in the cytoplasm. N-(omega)-Hydroxyarginine,NADPH:oxygen oxidoreductase (nitric-oxide-forming) Arginine and proline metabolism EC:1.14.13.39, no gene assigned. PMID 11125020, 7515853.
- 2 H+ + NADPH(4-) + 1-pyrroline-5-carboxylate => NADP(3-) + L-proline in the cytoplasm. pyrroline-5-carboxylate reductase (EC 1.5.1.2), encoded by PYCR3 [HGNC:25846]. PMID 11458019.
- FAD + L-proline => H+ + FADH2(2-) + 1-pyrroline-5-carboxylate in the cytoplasm. Proline dehydrogenase (EC 1.5.99.8), encoded by PRODH2 [HGNC:17325]. PMID 10192398.
- H2O + dioxygen + 1,4-butanediammonium => hydrogen peroxide + ammonium + 4-ammoniobutanal in the cytoplasm. Putrescine:oxygen oxidoreductase (deaminating) (EC 1.4.3.6), encoded by AOC2 [HGNC:549] or AOC3 [HGNC:550] or AOC1 [HGNC:80]. PMID 9119395.

Genes: ALDH4A1, AMD1, AGMAT, MAOA, MAOB, AZIN2, DAO, GOT1, GOT2, MTAP, ALDH1A2, ALDH1A1, ALDH3A2, ALDH9A1, ALDH7A1, ALDH2, ALDH1B1, NOS3, PYCR1, P4HA1, P4HB, P4HA2, PRODH2, PRODH, SAT1, SAT2, AOC2, AOC3, AOC1, PYCR2, PYCR3